# ALB
Organism: Homo sapiens

Complexes listed under this subunit:
1. IGHA1 x2, ALB [PDB; PDB:2esg]
2. ALB x2 [PDB; PDB:3jry, PDB:3uiv, PDB:4l9q, PDB:3lu8, PDB:9eod, PDB:7djn, PDB:2bxf, PDB:4hgk]